Pathway figure: The glucose stimulated insulin secretion (GSIS) pathway in the pancreatic Beta-cell
Paper: Molecular Biology of KATP Channels and Implications for Health and Disease. Alejandro Akrouh, et al. IUBMB Life. ;61(10):971-978. PMC3241984, F3
Text mining of the figure suggests these Homo sapiens genes: SLC2A2, WDTC1, NUP214

Caption: The glucose stimulated insulin secretion (GSIS) pathway in the pancreatic β-cell. An increase in the intracellular ratio of [ATP] to [ADP] will inhibit KATP channels, leading to membrane depolarization. The increase in membrane potential activates voltage dependent calcium channels (VDCC) and the resulting influx of Ca2+ triggers insulin secretion. [Color figure can be viewed in the online issue, which is available at www.interscience.wiley.com.]
